Pathway figure: Action of ceramide on insulin signaling and glucose metabolism in muscle cells
Paper: Sphingolipid Metabolism and Signaling in Skeletal Muscle: From Physiology to Physiopathology. Sophie Tan-Chen, et al. Front Endocrinol (Lausanne). 2020;11:491. PMC7426366, F3
Text mining of the figure suggests these Homo sapiens genes: CERS1, FGF21, IRS1
Text mining of the figure suggests these Mus musculus genes: Cers1, Fgf21, Irs1

Caption: Mechanisms of action of ceramide on insulin signaling and glucose metabolism in muscle cells. (A) Palmitate induces the de-novo production of several ceramide species in muscle cells. Ceramide inhibits the muscle insulin signaling pathway and muscle metabolism by targeting two important actors, Akt and IRS1. Ceramide rapidly activates either PP2A or PKCζ to inactivate Akt. Ceramides also induce PKR/JNK and/or Prep1/p160 axes to target IRS1. IRS1, Insulin receptor substrate 1; JNK, c-Jun NH2-terminal kinase; PI3K, Phosphoinositide-3-kinase; PKCζ, Protein kinase C ζ; PKR, Double stranded ARN-activated protein kinase; PP2A, Protein phosphatase 2A; Prep1, Pbx regulating protein 1; P, phosphorylation. (B) Proposed model of muscle ceramide action on regulating whole-body glucose metabolism. Obesity-induced lipid overflow in muscle induces an increase in CerS1 expression and C18-ceramide content which decrease in Fgf21 production and secretion from muscle cells. This lack of Fgf21 secretion could affect the ability of insulin to suppress hepatic glucose production and will induce hyperglycemia.
